Organism: Homo sapiens

Complexes listed under this subunit:
- [this subunit] x2 [PDB; PDB:6es3, PDB:6es2, PDB:7q4n, PDB:5lty]

Subunit: CDX2